MNXR191372: reduced coenzyme F420:NADP+ oxidoreductase

Reaction: coenzyme gamma-F420-2 + H(+) + NADPH = 1,5-dihydrocoenzyme F420 + NADP(+)
Mass and charge balanced.
Compounds:
- coenzyme gamma-F420-2 (MNXM1364225; chebi:16848), C29H36N5O18P, charge 0, SMILES C[C@H](OP(=O)(O)OC[C@@H](O)[C@@H](O)[C@@H](O)CN1C2=CC(O)=CC=C2C=C2C(=O)NC(=O)N=C21)C(=O)N[C@@H](CCC(=O)N[C@@H](CCC(=O)O)C(=O)O)C(=O)O
- H(+) (MNXM1; mnx:PROTON), H, charge 1, SMILES [H+]
- NADPH (MNXM738702; chebi:57783), C21H26N7O17P3, charge -4, SMILES NC(=O)C1=CN([C@@H]2O[C@H](COP(=O)([O-])OP(=O)([O-])OC[C@H]3O[C@@H](N4C=NC5=C4N=CN=C5N)[C@H](OP(=O)([O-])[O-])[C@@H]3O)[C@@H](O)[C@H]2O)C=CC1
- 1,5-dihydrocoenzyme F420 (MNXM1370084; chebi:15823), C29H38N5O18P, charge 0, SMILES C[C@H](OP(=O)(O)OC[C@@H](O)[C@@H](O)[C@@H](O)CN1C2=C(C=CC(O)=C2)CC2=C1NC(=O)NC2=O)C(=O)N[C@@H](CCC(=O)N[C@@H](CCC(=O)O)C(=O)O)C(=O)O
- NADP(+) (MNXM5; chebi:58349), C21H25N7O17P3, charge -3, SMILES NC(=O)C1=CC=C[N+]([C@@H]2O[C@H](COP(=O)([O-])OP(=O)([O-])OC[C@H]3O[C@@H](N4C=NC5=C4N=CN=C5N)[C@H](OP(=O)([O-])[O-])[C@@H]3O)[C@@H](O)[C@H]2O)=C1
EC numbers: 1.5.1.40 (8-hydroxy-5-deazaflavin:NADPH oxidoreductase)

The same reaction in each source database:
- KEGG R09749 (reduced coenzyme F420:NADP+ oxidoreductase): Reduced coenzyme F420 + NADP+ <=> Coenzyme F420 + NADPH + H+
